Overview:
In many bacteria, there is more than one terminal respiratory oxidase (for a recent review, see J. Bacteriol..2001; 183: 6151-6498). The best-characterized terminal oxidases are those that are homologous to the aa3-type cytochrome c oxidases of mitochondria. Almost all cyanobacteria, even those that are obligate photoautotrophs, contain membrane-bound enzymes capable of the oxidation of cytochrome c .
Terminal respiratory oxidases with sequence similarity to the cytochrome bd quinol oxidase, which is found in bacteria, have also been identified in cyanobacteria (Anabaena website http://www.kazusa.or.jp /cyano/anabaena/). In Synechocystis sp. strain PCC 6803, there are three terminal respiratory oxidases, two homologous of the cytochrome c oxidase of mitochondria and one putative quinol oxidase homologous to Escherichia coli cytochrome bd.
The respiratory chain in cyanobacteria is intimately linked to photosynthetic electron transport , and the only electron transport components not directly involved in photosynthesis are the terminal respiratory oxidases, which act as the terminal acceptors of the electron transport chains and are therefore the key enzymes of cyanobacterial respiration.
CydDC exports cysteine, crucial for redox homeostasis in the periplasm. Cysteine is exported from the Escherichia coli cytoplasm by CydDC, an ATP-binding cassette-type transporter required for cytochrome assembly.Pittman et al,J Biol Chem. 2002 Dec 20;277(51):49841-9. In Gram+ organisms it should not be required for bd cytochrome expression but they still exist. Function?? In a B. subtilis strain with cydABCD deleted, synthesis of cytochrome bd can be restored when the four genes are supplied on a plasmid. Overexpression of cydAB alone does not allow cytochrome bd to be produced even in a CydD mutant strain.

These are the curators' notes on the SEED subsystem Terminal cytochrome d ubiquinol oxidases.